Reaction: complement subcomponent C1s = complement subcomponent C1s + H2O
Not balanced or not checked.

The same reaction in each source database:
- MetaCyc: complement subcomponent C1s + H2O => complement subcomponent C1s
- ModelSEED: H2O + complement-subcomponent-C1s = Activated-Complement-C1s

Names: activated complement C1r; 3.4.21.41-RXN.c; C1r esterase; complement subcomponent C1r
EC numbers: 3.4.21.41 (complement subcomponent C1r)
Source identifiers: MetaCyc 3.4.21.41-RXN, ModelSEED rxn18094
MetaNetX MNXR115483
